# RAET1L
Organism: Homo sapiens
Protein name: UL16-binding protein 6

Receptors in cell-cell communication lists:
KLRK1 (NKG2-D type II integral membrane protein): listed by CellChatDB v2, CellTalkDB, ConnectomeDB2025, connectomeDB2020; MHC-I signalling; cell-cell contact; plasma membrane ligand; PMID 24223577, 23025544, 26041808, 29651291, 19658097
HCST+KLRK1: listed by CellPhoneDB (via LIANA), LIANA consensus, OmniPath ligrecextra
KLRK1+HCST: listed by CellPhoneDB v5; Signaling by Killer Cell Lectin Like Receptor K1; ligand-receptor